Reaction: hydrogencarbonate [side 1] + glutathione [side 1] + acetylcholine [side 2] = hydrogencarbonate [side 2] + glutathione [side 2] + acetylcholine [side 1]
Mass and charge balanced. Transport between compartments.
Compounds:
- hydrogencarbonate (MNXM1094693; chebi:17544), CHO3, charge -1, SMILES [H]OC(=O)[O-]
- glutathione (MNXM490899; chebi:57925), C10H16N3O6S, charge -1, SMILES [NH3+][C@@H](CCC(=O)N[C@@H](CS)C(=O)NCC(=O)[O-])C(=O)[O-]
- acetylcholine (MNXM793; chebi:15355), C7H16NO2, charge 1, SMILES CC(=O)OCC[N+](C)(C)C

The same reaction in each source database:
- BiGG: Reduced glutathione [extracellular] + Bicarbonate [extracellular] + Acetylcholine [cytosol] = Reduced glutathione [cytosol] + Bicarbonate [cytosol] + Acetylcholine [extracellular]
- VMH: Bicarbonate [cytosol] + acetylcholine [extracellular] + Reduced glutathione [cytosol] => Bicarbonate [extracellular] + acetylcholine [cytosol] + Reduced glutathione [extracellular]

Names: Resistance-Nodulation-Cell Division (RND)
EC numbers: 2.A.60.1.14
Source identifiers: BiGG r2311, VMH r2311
MetaNetX MNXR106208
